Pathway figure: New concepts in herpes simplex virus vaccine development: notes from the battlefield
Paper: New concepts in herpes simplex virus vaccine development: notes from the battlefield. Gargi Dasgupta, et al. Expert Rev Vaccines. ;8(8):1023-1035. PMC2760836, F2
Candidate Homo sapiens genes, from OCR of the figure and alias matching: PDC, CD4, TLR2, MYD88

Caption: Lipopeptide antigens applied to intravaginal mucosal epithelium are taken up by mucosal resident antigen-presenting cells (APCs), especially DCs/pDCs, which are activated and migrate out of the mucosal inductive sites into the mucosal effector sites of draining lymph nodes where antigen presentation to T cells occurs, resulting in a strong local mucosal immune response. The mucosal immunization with a multivalent lipopeptide vaccine targeting TLR-2 induces an immune mechanism that bridges innate immunity to the ‘asymptomatic’ epitope-specific adaptive T-cell response. DCs are activated through recognition of the lipopeptide by TLR-2 receptors molecules. This triggered activation of the MyD88-dependent pathway and leads to the production of inflammatory cytokines (IL-12, IL-6 and TNF-α), and to phenotypic maturation of APCs (i.e., upregulation of costimulatory and MHC molecules on DCs surface). The multiepitope lipopeptide vaccine is captured, processed and presented by MHC molecules on the matured DCs to T lymphocytes (signal 1: MHC/TCR interaction). This is not sufficient to activate naive T lymphocytes, which need an additional signal from costimulatory molecules (signal 2: B7/CD28), of which expression on DCs is induced by TLR-2 stimulation. Activated T lymphocytes become further differentiated to effector T lymphocytes by stimulation with cytokines such as IL-12.DC: Dendritic cell; HSV: Herpes simplex virus; HTL: Helper T lymphocyte; MyD88: Myeloid differentiation primary response gene 88; pDC: Plasmacytoid dendritic cell; TCR: T-cell receptor; TLR: Toll-like receptor.
